Caption: Smo conformational changes, trafficking and pathway activation. Smo exists as a constitutive dimer and conformational changes accompany its trafficking and activation. (A) (Left) In Drosophila, inactive Smo (red) cycles within the cell and the protein is in a closed conformation. Positive charges from the Arg clusters (purple circles) in the Smo C-tail are neutralized by distal acidic residues (yellow circles). (Middle) As increasing concentrations of Hh ligand bind to Ptc, the Smo C-tail is phosphorylated by PKA and CKI. This leads to local neutralization of the Arg clusters through phosphorylated Ser and Thr residues (green circles) and the movement of Smo to the cell surface. (Right) High Hh concentrations cause full phosphorylation and increased proximity of Smo C-tails, which may lead to an open conformation that might facilitate the coupling of Smo to the Hh signaling complex. (B) (Left) In mice, Smo is in an inactive conformation (red) in the absence of Hh. (Middle) Smo adopts a conformation that permits trafficking to the primary cilium, but does not activate the pathway. This is recapitulated by binding of the veratrum alkaloids cyclopamine and jervine to Smo. (Right) Removal of Ptch1 or activation of Smo by agonist binding (e.g. to purmorphamine) facilitates cilium trafficking and Smo activation (green), thus permitting Smo to communicate with the Gli proteins. Mouse Smo also dimerizes, but the relationship of Smo dimers to intracellular trafficking is currently unclear in this system. Arg, arginine; CKI, casein kinase I; Hh, Hedgehog; Lys, lysine; P, phosphate group; PKA, protein kinase A; Smo, Smoothened.
Paper: Mechanism and evolution of cytosolic Hedgehog signal transduction. Christopher W. Wilson, et al. Development. 2010 Jul 1;137(13):2079-2094. PMC2882129, F3
Pathway figure: Smo conformational changes, trafficking and pathway activation
